# GOT1
Type: protein
Organism: Homo sapiens
Identifier: P17174
Protein name: Aspartate aminotransferase, cytoplasmic

Curated causal relations that act on it:
1. CEBPB (CCAAT/enhancer-binding protein beta) increases the expression of GOT1 by transcriptional regulation.
  Evidence (PMID 8454627): In cotransfection experiments, the C/EBP beta protein trans-activated 10-15-fold the cAspAT gene promoter in HepG2 cells. Deletion studies revealed that regions P2 and P4 are critical for promoter activity. In gel retardation experiments, the P4 region bound different C/EBP-related proteins in different tissues